SynGO synapse annotation of Ntng2
GO-CAM causal activity model. Organism: Mus musculus.
Rationale: Immunoparticles for Netrin-G1 were mostly detected in the presynaptic active zone membrane of dendritic spines in SR. 2/1/2018 Pim - Literal: "Excitatory asymmetric synapses immunolabeled with netrin-G1 and netrin-G2 antibodies were detected in the SLM and SR, respectively (Fig. 1D)"...."Netrin-G1 and netrin-G2 immunoparticles had peak radial distances within the first external bin from the presynaptic membrane (i.e., within the synaptic cleft)" ... "These findings indicate that netrin-Gs are presynaptic proteins and NGLs are postsynaptic proteins." Note: 'SR' means 'CA1 stratum radiatum' - Based on the known lipid anchor of the protein, the "anchored component of ... membrane" term was chosen.. Experimental description: Materials and Methods Electron microscopy For post-embedding iEM, adult mice were deeply anesthetized.
Gene products: Ntng2

Annotated activities:
1. activity of Ntng2 [electron microscopy, immunodetection assay: PMID 25411505]
   occurs in: presynaptic active zone membrane (part of Schaffer collateral - CA1 synapse) [PMID 25411505]